# Lipid-A-disaccharide synthase (gene LPXB, UniProt A1A7M6, HMDBP13738)

Organism: Escherichia coli APEC O1
EC: 2.4.1.182
Specific function: Condensation of UDP-2,3-diacylglucosamine and 2,3-diacylglucosamine-1-phosphate to form lipid A disaccharide, a precursor of lipid A, a phosphorylated glycolipid that anchors the lipopolysaccharide to the outer membrane of the cell.
Domains: LpxB (PF02684)

## Associated metabolites
Lipopolysaccharide

## Pathways
lipid IV(A) biosynthesis; Lipopolysaccharide biosynthesis (map00540)

## Gene Ontology
Biological process: lipid A biosynthetic process
Molecular function: lipid-A-disaccharide synthase activity

## References
PMID 17293413